adh8b (ZFIN:ZDB-GENE-030529-2)
GO-CAM causal activity model. Organism: Danio rerio.

Annotated activities:
- adh8b has alcohol dehydrogenase (NAD+) activity [PMID 15231826]
- adh8b has formaldehyde dehydrogenase (NAD+) activity [PMID 15231826]
- adh8b acts causally upstream of or within formaldehyde metabolic process [PMID 15231826]
- adh8b acts causally upstream of or within octanol metabolic process [PMID 15231826]